Candidate Homo sapiens genes, from OCR of the figure and alias matching: HSP90AA1, CDK2, NOS3, SRC, AR, IL2, F2, ALB, MAOB, VDR, PPIA, FDPS, TTR, MME, RBP4, ELANE, NR3C2

Caption: Illustration of the Compound-Group-Target-Pathway (CGTP) network. Diamonds in different colors represent different compound groups. Gray circles represent enriched KEGG pathway terms, and the size of each circle represents the number of genes that have been enriched. White rounded rectangles represent the top 30 putative target proteins. The wide pink bands represent the protein-protein interactions.
Paper: In Silico Investigation of the Pharmacological Mechanisms of Beneficial Effects of Ginkgo biloba L. on Alzheimer’s Disease. Hongxiang Li, et al. Nutrients. 2018 May;10(5):589. PMC5986469, F7
Pathway figure: Illustration of the Compound-Group-Target-Pathway (CGTP) network
